A KEGG ortholog group

Name of this ortholog: canavanine-gamma-lyase
KEGG ortholog K26365
Symbol: cangL
EC: 4.4.1.43
